Nicotinamide (NAM) and Nicotinamide Adenine Dinucleotide (NAD+) metabolism
Role of Nicotinamide in Genomic Stability and Skin Cancer Chemoprevention. Luca Fania, et al. Int J Mol Sci. 2019 Dec;20(23):5946. PMC6929077, F1

Nicotinamide (NAM) and Nicotinamide Adenine Dinucleotide (NAD+) metabolism. One source of NAM is the diet, via intake of eggs, meat, fish, and mushrooms. After ingestion, NAM is readily absorbed from the gastro-intestinal tract and widely distributed in the body tissues. NAM is the precursor of nicotinamide adenine dinucleotide (NAD+) that is an essential co-enzyme of redox reactions for adenosine triphosphate (ATP) production and for several metabolic processes. NAM is converted to NAD+ through the salvage pathway that represents the major route of NAD+ biosynthesis in mammals. NAM phosphoribosyltransferase (NAMPT) is the rate-limiting enzyme that catalyzes the first step in the biosynthesis of NAM mononucleotide (NMN) from NAM. Subsequently, the NMN adenylyltransferases (NMNATs) utilize ATP for the generation of NAD+. This coenzyme may be directly converted from NADP+ by NAD kinase (NADK). NMN can be also synthetized by nicotinic acid (NA) and NAM riboside (NR). Since NAD+ acts as substrate for specific NAD+-consuming enzymes, NAM is also generated as by-product by these reactions and recycled in the salvage pathway. Specifically, the cyclic ADP-ribose synthases (cADPRSs) hydrolyze NAD+ to NAM. Poly (ADP-ribose) polymerases (PARPs), use NAD+ as a co-substrate to PARylate target proteins (Subs), generating NAM. The deacetylation of specific substrates (Subs) by Sirtuins (SIRTs), which are NAD+ dependent enzymes, generates NAM. NAM is removed from recycling by degradation that thus indirectly affects NAD+ levels. NAM is methylated to 1-methyl-NAM (MNA) by NAM-N-methyltransferase (NNMT) and then oxidized to l-methyl-2-pyridone-5-carboxamide (2-Pyr) and l-methyl-4-pyridone-5-carboxamide (4-Pyr).

Text mining of the figure suggests these Homo sapiens genes: NRK, NAMPT, NAPRT, NADK, QPRT, NNMT
